2-isopropyl-5-methylcyclohexanone
Homo sapiens, Comparative Toxicogenomics Database, MeSH C000590793

Interactions in context:
- 2-isopropyl-5-methylcyclohexanone binds to and results in decreased activity of PPARG protein (PMID 27633901)
